Organism: Homo sapiens

Regulation collected from pathway and interaction resources:
1. AR (Androgen receptor) regulates transcription of [this gene product] [HTRIdb; PMID 20610535]

Intercellular roles and location: adhesion, cell adhesion, cell surface, intracellular, plasma membrane, plasma membrane transmembrane, receptor, transmembrane, transmembrane predicted

Target: PTPRQ
Identifier: Q9UMZ3
Protein name: Phosphatidylinositol phosphatase PTPRQ